Pathway figure: Circular RNA circNRIP1 promotes migration and invasion in cervical cancer by sponging miR-629-3p and regulating the PTP4A1/ERK1/2 pathway
Paper: Circular RNA circNRIP1 promotes migration and invasion in cervical cancer by sponging miR-629-3p and regulating the PTP4A1/ERK1/2 pathway. Xinhui Li, et al. Cell Death Dis. 2020 May;11(5):399. PMC7251091, Fig. 8
Possible Homo sapiens genes, matched automatically to the figure's text: PTP4A1, NRIP1, PI15, SP1, MMP2, MMP9

Caption: CircNRIP1 promotes cell migration and invasion in cervical cancer by sponging miR-629-3p and regulating the PTP4A1/ERK1/2 pathway.
